Reaction: H+ + NADPH + 2-Deoxy-D-galactose <-> NADP+ + 2-Deoxy-D-galacitol (SABIO-RK)

Candida intermedia: aldehyde reductase (EC 1.1.1.21). Source: Multiple forms of xylose reductase in Candida intermedia: comparison of their functional properties using quantitative structure-activity relationships, steady-state kinetic analysis, and pH studies (PMID 14690376).
  - 2-Deoxy-D-galactose + NADPH + H+ => 2-Deoxy-D-galacitol + NADP+; rate law Michaelis-Menten; pH 7, 25 °C; kcat/Km(2-Deoxy-D-galactose) 3.8e+04 M^-1 s^-1, concentration(NADPH) 0.00022 M, Km(2-Deoxy-D-galactose) 0.000221 M, kcat 8.4 s^-1
Cryptococcus flavus: aldehyde reductase (EC 1.1.1.21).
  - 2-Deoxy-D-galactose + NADPH + H+ => NADP+ + 2-Deoxy-D-galacitol; rate law Michaelis-Menten; recombinant; pH 7, 25 °C; kcat/Km(2-Deoxy-D-galactose) 3.9e+04 M^-1 s^-1, Km(2-Deoxy-D-galactose) 0.00017 M, kcat 6.7 s^-1, concentration(NADPH) 0.00022 M